Reaction: Pyrene-1,2-oxide <=> 1-Hydroxypyrene
KEGG reaction R09170

[Equation]
Pyrene-1,2-oxide <=> 1-Hydroxypyrene

[Compounds]
1-Hydroxypyrene (C14519, C16H10O)
Pyrene-1,2-oxide (C18267, C16H10O)

[Substrate-product pairs]
1-Hydroxypyrene / Pyrene-1,2-oxide (RC01446)

[Pathways]
Polycyclic aromatic hydrocarbon degradation (map00624)
Microbial metabolism in diverse environments (map01120)

[Comment]
non-enzymatic
